Ligand: cyanopindolol
Type: synthetic organic

Targets:
1. 5-HT1B receptor [Htr1b] (antagonist; pKi 8.1; mouse; PMID 1557407)
2. 5-HT1D receptor [HTR1D] (antagonist; pKi 7.1; human; PMID 1652050)
3. β1-adrenoceptor [ADRB1] (agonist, partial agonist; pKi 10.1-10.4; human; PMID 20590599, 26385885, 41485077)
4. β1-adrenoceptor [ADRB1] (agonist, partial agonist; pEC50 8.8-10.3; human; PMID 20590599, 26385885, 41485077)
5. β1-adrenoceptor [ADRB1] (antagonist, partial agonist; pKi 10.1-10.5; human; PMID 20590599, 26385885, 41485077)
6. β2-adrenoceptor [ADRB2] (agonist, partial agonist; pEC50 9.9-10.0; human; PMID 20590599, 26385885, 41485077)
7. β2-adrenoceptor [ADRB2] (agonist, partial agonist; pKi 10.5-10.7; human; PMID 20590599, 26385885, 41485077)
8. β2-adrenoceptor [ADRB2] (antagonist, partial agonist; pKi 10.4-10.7; human; PMID 20590599, 26385885, 41485077)
9. β3-adrenoceptor [ADRB3] (agonist, partial agonist; pKi 8.4; human; PMID 20590599)
10. β3-adrenoceptor [ADRB3] (agonist, partial agonist; pEC50 8.8; human; PMID 20590599)
11. β3-adrenoceptor [ADRB3] (antagonist, partial agonist; pKi 8.4; human; PMID 20590599)